D-Mucic acid (cpd00652) in ModelSEED biochemistry

formula C6H8O8, charge -2, mass 208.0; SMILES O=C([O-])[C@@H](O)[C@H](O)[C@H](O)[C@@H](O)C(=O)[O-]; InChIKey DSLZVSRJTYRBFB-DUHBMQHGSA-L

Synonyms: (2R,3S,4R,5S)-2,3,4,5-tetrahydroxyhexanedioate; meso-galactarate; D-Galactarate; D-Galactaric acid; D-galactarate; Galactarate; Galactaric acid; Mucic acid

KEGG C00879, C01807; MetaCyc D-GALACTARATE; ChEBI 16537; BiGG galct__D

Formed in:
- H2O + NAD + D-Galacturonate <=> NADH + 2 H+ + D-Mucic acid (rxn01456, EC 1.1.1.203)
- H+ [outside] + D-Mucic acid [outside] <=> H+ [inside] + D-Mucic acid [inside] (rxn05565, EC 2.A.3.1.-)
- D-Mucic acid [inside] <=> D-Mucic acid [outside] (rxn08581)
- H2O + NAD + galacturonate <=> NADH + 2 H+ + D-Mucic acid (rxn15291, EC 1.1.1.203)
- H2O + 1,4-galactarolactone => H+ + D-Mucic acid (rxn45153)
- L-altrarate <=> D-Mucic acid (rxn55621)
- H2O + 1,5-galactarolactone <=> H+ + D-Mucic acid (rxn57327)
Consumed in:
- D-Mucic acid => H2O + 5-Dehydro-4-deoxy-D-glucarate (rxn03887, EC 4.2.1.42)
- Feruloyl-CoA + D-Mucic acid <=> CoA + O-Feruloylgalactarate (rxn39415, EC 2.3.1.130)
- D-Mucic acid => H2O + (2S,3R)-2,3-dihydroxy-5-oxohexanedioate (rxn41699, EC 4.2.1.158)